3-O-trigalloyl-1,2,4,6-tetra-O-beta-D-galloylglucose (cpd25512) in ModelSEED biochemistry

formula C55H39O34, charge -1, mass 1244.0; SMILES O=C(OC[C@H]1O[C@@H](OC(=O)c2cc(O)c(O)c(O)c2)[C@H](OC(=O)c2cc(O)c(O)c(O)c2)[C@@H](OC(=O)c2cc(O)c(O)c(OC(=O)c3cc(O)c(O)c(OC(=O)c4cc(O)c([O-])c(O)c4)c3)c2)[C@@H]1OC(=O)c1cc(O)c(O)c(O)c1)c1cc(O)c(O)c(O)c1; InChIKey YZTFXDVTXYKQLP-YIVDHKKMSA-M

MetaCyc CPD-8957

Formed in:
- beta-Glucogallin + 3-O-digalloyl-1,2,4,6-tetra-O-beta-D-galloylglucose <=> beta-D-Glucose + 3-O-trigalloyl-1,2,4,6-tetra-O-beta-D-galloylglucose (rxn25111, EC 2.3.1.-)
- beta-Glucogallin + 3-O-digalloyl-1,2,4,6-tetra-O-beta-D-galloylglucose <=> D-Glucose + 3-O-trigalloyl-1,2,4,6-tetra-O-beta-D-galloylglucose (rxn42708)